Reaction catalysed:
- D-mannitol + 2 Fe(III)-[cytochrome c] = D-fructose + 2 Fe(II)-[cytochrome c] + 2 H(+)
Rhea reactions: D-mannitol + 2 Fe(III)-[cytochrome c] = D-fructose + 2 Fe(II)-[cytochrome c] + 2 H(+) (RHEA:17597)

This is EC 1.1.2.2, mannitol dehydrogenase (cytochrome).
Other names: polyol dehydrogenase
Class: Oxidoreductases (EC 1.-.-.-) > Acting on the CH-OH group of donors (EC 1.1.-.-) > With a cytochrome as acceptor (EC 1.1.2.-)
Comments:
- Acts on polyols with a D-lyxo configuration, such as D-mannitol and D-sorbitol.
